GR cross talk with the TLR signaling pathway
The Interactome of the Glucocorticoid Receptor and Its Influence on the Actions of Glucocorticoids in Combatting Inflammatory and Infectious Diseases. Ioanna Petta, et al. Microbiol Mol Biol Rev. 2016 Jun;80(2):495-522. PMC4867367, F4

GR cross talk with the TLR signaling pathway. GR interferes with the three main mediators of TLR signaling, MAPKs, NF-κB, and IRF3. GR decreases the activity of NF-κB and AP-1 by interacting with p38 (1) and JNK (2), respectively. Additionally, in the nucleus, GR interacts with AP-1 via tethering, thereby suppressing the transcription of its target genes (3). GR positively regulates the expression of IκBα (4), which keeps NF-κB in its inactive form in the cytoplasm. The mechanisms employed by GR to suppress NF-κB via PPIs include the interaction of GR with PKAc (5), reducing its availability to phosphorylate NF-κB, which is crucial for its activity; direct interaction of GR with NF-κB in the cytoplasm, leading to sequestration (6); or interaction in the nucleus via sequestration or tethering (7), which is assisted by the deacetylation of GR by HDAC2. Interaction of GR with the p65 subunit of NF-κB or with GRIP1 reduces their availability for an interaction with IRF3. Consequently, the transcription of inflammatory genes that depends on the cooperative binding of both NF-κB and IRF3 or of GRIP1 and IRF3 in their promoters is decreased (8). Ub, ubiquitin.

Automatic matches of the figure's words to Homo sapiens gene names (unchecked): TRAF3, MAL, MYD88, TANK, IRAK4, IRAK2, IRAK1, TRAF6, TBK1, IRF3, GRIP1, HDAC2
